aldehydo-D-ribose (Homo sapiens): relations recorded in HumanCyc
Pathway Commons derived these pairs by rule from the database's reactions. Any PMIDs belong to those reactions, and may not test the pair.

aldehydo-D-ribose is produced from beta-D-ribose.
aldehydo-D-ribose is used to produce D-ribofuranose; D-ribopyranose.